An overview of metabolic reprogramming in microglia in depression
Metabolic Reprogramming of Microglia in Neuroinflammation and Depression. Qingru Wu, et al. Int J Mol Sci. 2026 May;27(9). PMC13164019, F1

An overview of metabolic reprogramming in microglia in depression. In depression, microglia shift toward a pro-inflammatory phenotype accompanied by extensive metabolic reprogramming. A hallmark of this transition is enhanced glycolysis driven by upregulation of GLUT1, HK2, and PKM2 coupled with impaired OXPHOS, elevated lactate production, and increased flux through the PPP. Lipid metabolism is skewed toward accumulation, with reduced FAO and elevated ceramides that exacerbate membrane dysfunction and inflammation. Disruption of amino acid metabolism includes preferential metabolism of arginine via iNOS to generate nitric oxide, interconversion of glutamate and glutamine and shunting of tryptophan into the kynurenine pathway via IDO and KMO, leading to the neurotoxic metabolite quinolinic acid. Together, these interconnected metabolic alterations reinforce microglial inflammatory activation and drive the progression of depression pathology

Candidate Homo sapiens genes, from OCR of the figure and alias matching: CD36, TREM2, APOE, HK2, G6PD, GLS
